Meclizine
Mus musculus, Comparative Toxicogenomics Database, MeSH D008468

Meclizine results in increased activity of protein alternative form:
- Nr1i3 (PMID 21778469)

Meclizine results in increased activity of protein mutant form:
- Nr1i3 (PMID 21778469)

Interactions in context:
- [Meclizine binds to and results in increased activity of NR1I3 protein] which results in increased expression of ABCC2 mRNA (PMID 15272053)
- [Meclizine binds to and results in increased activity of NR1I3 protein] which results in increased expression of CYP1A2 mRNA (PMID 15272053)
- [Meclizine binds to and results in increased activity of NR1I3 protein] which results in increased expression of CYP2B10 mRNA (PMID 15272053)
- [Meclizine binds to and results in increased activity of NR1I3 protein] which results in increased expression of CYP3A11 mRNA (PMID 15272053)
- [Meclizine binds to and results in increased activity of NR1I3 protein] which results in increased expression of GSTA1 mRNA (PMID 15272053)
- Meclizine promotes the reaction [NR1I3 protein binds to NCOA1 protein] (PMID 15272053)
- Meclizine binds to and results in increased activity of NR1I3 protein (PMID 15272053)
- [Meclizine binds to and results in increased activity of NR1I3 protein] which results in increased expression of UGT1A1 mRNA (PMID 15272053)
